9 reactions in ModelSEED biochemistry, ordered through shared intermediates.

1. H2O + 6-O-indol-3-ylacetyl-beta-D-glucose => H+ + beta-D-Glucose + Indoleacetate
  RXN-3163.c, rxn23835; EC 3.1.-.-; dG'0 -5.7 +/- 0.6 kcal/mol (eQuilibrator)
2. H2O + 4-O-indol-3-ylacetyl-beta-D-glucose => H+ + beta-D-Glucose + Indoleacetate
  RXN-3164.c, rxn23836; EC 3.1.-.-; dG'0 -7.2 +/- 0.6 kcal/mol (eQuilibrator)
3. H2O + Indole-3-acetyl-beta-1-D-glucose => H+ + beta-D-Glucose + Indoleacetate
  RXN-3165.c, rxn23837; EC 3.1.-.-; dG'0 -7.2 +/- 0.6 kcal/mol (eQuilibrator)
4. H2O + 5-O-(Indol-3-ylacetyl-myo-inositol) D-galactoside <=> beta D-Galactose + Indole-3-acetyl-myo-inositol
  RXN-3167.c, rxn23839; dG'0 -3.1 +/- 0.5 kcal/mol (eQuilibrator)
5. H2O + Indole-3-acetyl-myo-inositol => H+ + L-Inositol + Indoleacetate
  RXN-3166.c, rxn23838; dG'0 -7.0 +/- 0.6 kcal/mol (eQuilibrator)
6. H2O + 6-O-indol-3-ylacetyl-beta-D-glucose => D-Glucose + H+ + Indoleacetate
  unnamed reaction, rxn40759; dG'0 -5.8 +/- 0.7 kcal/mol (eQuilibrator)
7. H2O + Indole-3-acetyl-beta-1-D-glucose => D-Glucose + H+ + Indoleacetate
  unnamed reaction, rxn42700; dG'0 -7.3 +/- 0.7 kcal/mol (eQuilibrator)
8. H2O + 4-O-indol-3-ylacetyl-beta-D-glucose => D-Glucose + H+ + Indoleacetate
  unnamed reaction, rxn42733; dG'0 -7.3 +/- 0.7 kcal/mol (eQuilibrator)
9. H2O + 5-O-(Indol-3-ylacetyl-myo-inositol) D-galactoside <=> Galactose + Indole-3-acetyl-myo-inositol
  unnamed reaction, rxn48448; dG'0 -1.6 +/- 0.6 kcal/mol (eQuilibrator)

These steps belong to the MetaCyc pathway indole-3-acetate activation II.
Classes: Activation; Activation/Inactivation/Interconversion